MNXR182590: lactate oxidation

Reaction: ubiquinol-9 + pyruvate = ubiquinone-9 + (S)-lactate
Mass and charge balanced.
Compounds:
- ubiquinol-9 (MNXM1094084; chebi:84424), C54H84O4, charge 0, SMILES COC1=C(O)C(C)=C(C/C=C(\C)CC/C=C(\C)CC/C=C(\C)CC/C=C(\C)CC/C=C(\C)CC/C=C(\C)CC/C=C(\C)CC/C=C(\C)CCC=C(C)C)C(O)=C1OC
- pyruvate (MNXM23; chebi:15361), C3H3O3, charge -1, SMILES CC(=O)C(=O)[O-]
- ubiquinone-9 (MNXM1363635; chebi:18160), C54H82O4, charge 0, SMILES COC1=C(OC)C(=O)C(C/C=C(\C)CC/C=C(\C)CC/C=C(\C)CC/C=C(\C)CC/C=C(\C)CC/C=C(\C)CC/C=C(\C)CC/C=C(\C)CCC=C(C)C)=C(C)C1=O
- (S)-lactate (MNXM1371363; chebi:16651), C3H5O3, charge -1, SMILES C[C@H](O)C(=O)[O-]

The same reaction in each source database:
- ModelSEED rxn38893 (lactate oxidation; L-LACTDEHYDROGFMN-RXN.c.chlamyexp.CPD-9957_UBIQUINONE-9): L-Lactate + Ubiquinone-9 = Pyruvate + ubiquinol(9)
